Reaction: 3 coenzyme gamma-F420-2 + hydrogen sulfide + 3 H2O = 3 1,5-dihydrocoenzyme F420 + H(+) + sulfite
Mass and charge balanced.
Compounds:
- coenzyme gamma-F420-2 (MNXM1364225; chebi:16848), C29H36N5O18P, charge 0, SMILES C[C@H](OP(=O)(O)OC[C@@H](O)[C@@H](O)[C@@H](O)CN1C2=CC(O)=CC=C2C=C2C(=O)NC(=O)N=C21)C(=O)N[C@@H](CCC(=O)N[C@@H](CCC(=O)O)C(=O)O)C(=O)O
- hydrogen sulfide (MNXM1366460; chebi:29919), HS, charge -1, SMILES [H][S-]
- H2O (WATER; mnx:WATER), H2O, charge 0, SMILES [H]O[H]
- 1,5-dihydrocoenzyme F420 (MNXM1370084; chebi:15823), C29H38N5O18P, charge 0, SMILES C[C@H](OP(=O)(O)OC[C@@H](O)[C@@H](O)[C@@H](O)CN1C2=C(C=CC(O)=C2)CC2=C1NC(=O)NC2=O)C(=O)N[C@@H](CCC(=O)N[C@@H](CCC(=O)O)C(=O)O)C(=O)O
- H(+) (MNXM1; mnx:PROTON), H, charge 1, SMILES [H+]
- sulfite (MNXM726339; chebi:17359), O3S, charge -2, SMILES O=S([O-])[O-]

The same reaction in each source database:
- KEGG: Hydrogen sulfide + 3 Coenzyme F420 + 3 H2O <=> Sulfite + 3 Reduced coenzyme F420

Names: hydrogen sulfide:coenzyme F420 oxidoreductase; sulfite reductase (coenzyme F420)
EC numbers: 1.8.98.3 (sulfite reductase (coenzyme F420))
Source identifiers: KEGG R10803
MetaNetX MNXR114119
